Reaction: NAD+ + L-Xylose <-> Unknown + NADH + H+ (SABIO-RK)

Saccharomyces cerevisiae: D-arabinose 1-dehydrogenase (EC 1.1.1.116), ARA2 (Q04212). Source: NAD+-specific D-arabinose dehydrogenase and its contribution to erythroascorbic acid production in Saccharomyces cerevisiae (PMID 17097644).
  - NAD+ + L-Xylose => NADH + Unknown + H+; recombinant; pH 8.2, 25 °C; Vmax 1.667e-07 mol s^-1 g^-1, concentration(NAD+) 0.005 M, Km(L-Xylose) 0.088 M